# glucose 1-dehydrogenase (NAD+)
EC 1.1.1.118
Class: Oxidoreductases > Acting on the CH-OH group of donors > With NAD+ or NADP+ as acceptor
Systematic name: D-glucose:NAD+ 1-oxidoreductase
Also called: D-glucose:NAD oxidoreductase; D-aldohexose dehydrogenase; glucose 1-dehydrogenase (NAD)

## Reaction
- D-glucose + NAD+ = D-glucono-1,5-lactone + NADH + H+

## Reactions in KEGG
- D-Glucose + NAD+ <=> D-Glucono-1,5-lactone + NADH + H+ (R00300)

## Substrates
- D-glucose; NAD+

## Products
- D-glucono-1,5-lactone; NADH; H+

## History
- EC 1.1.1.118 created 1972, modified 1976

## References
- HU AS and CLINE AL. THE REGULATION OF SOME SUGAR DEHYDROGENASES IN A PSEUDOMONAD. Biochim Biophys Acta 93:237-45 (1964) PMID:14251301
